poly-N-acetyl glucosamine
Mus musculus, Comparative Toxicogenomics Database, MeSH C113831

Poly-N-acetyl glucosamine results in increased expression of mRNA:
- Mmp3, Mmp9, Plaur, Vegfa (PMID 19638916)
